CDP-diacylglycerol biosynthesis in Staphylococcus aureus (strain MW2)

Class: Phospholipid metabolism

Sub-pathway: CDP-diacylglycerol from sn-glycerol 3-phosphate
Step 3 of 3: Phosphatidate cytidylyltransferase, gene cdsA (MW1144), UniProt Q7A121, EC 2.7.7.41
  a 1,2-diacyl-sn-glycero-3-phosphate + CTP + H(+) => a CDP-1,2-diacyl-sn-glycerol + diphosphate [RHEA:16229]
  Location: Cell membrane; Multi-pass membrane protein
  Evidence for the pathway: by similarity
